Antigens, Dermatophagoides
Macaca mulatta, Comparative Toxicogenomics Database, MeSH D039741

Interactions in context:
- [Antigens, Dermatophagoides co-treated with Ozone] results in decreased expression of HRH3 protein (PMID 20600210)
